Relations between molecules in a Homo sapiens pathway from KEGG.
Pathway Commons derived these pairs by rule from the database's reactions. Any PMIDs belong to those reactions, and may not test the pair.

- ACY1 catalyses a step that precedes the step catalysed by ALDH18A1, ALDH3A2, ALDH4A1, ARG1, GLS, GLUD2, GLUL, GOT2, NAGS, OAT, OTC, SAT2; GATM [PMID 2006156, 8547310]; ODC1 [PMID 2006156, 2317811].
- AGMAT catalyses a step that precedes the step catalysed by AOC1, ARG1, AZIN2, GATM, ODC1; SAT2 [PMID 11804860]; SRM [PMID 2069720, 2730590, 11804860, 11914032, 15028567].
- ALDH18A1 catalyses a step that precedes the step catalysed by ACY1, ALDH4A1, GLS, GLUD2, GLUL, GOT2, NAGS; OAT [PMID 1737786, 6819292, 9514741, 10037775].
- ALDH3A2 catalyses a step that precedes the step catalysed by ACY1 [PMID 9518469, 12616643]; AOC2, AOC3, CARNS1, GATM, GLUD2, GOT2, MAOA, MAOB, OAT, P4HA1, P4HA2, P4HA3.
- ALDH4A1 catalyses a step that precedes the step catalysed by ACY1, GLS, PRODH, PRODH2, PYCR3; ALDH18A1 [PMID 454616, 2088925, 8621661, 9700195, 10037775, 15663181]; GLUD2 [PMID 454616, 2088925, 3368458, 8621661, 9700195, 12324473 and 1 more]; GLUL [PMID 3944130, 8551033, 8621661, 9359847, 19895308, 22516612]; GOT2 [PMID 454616, 500817, 754189, 1973834, 2088925, 3346220 and 15 more]; NAGS [PMID 454616, 2088925, 3944130, 7126172, 8621661, 9700195 and 5 more]; OAT [PMID 454616, 1737786, 2088925, 3944130, 6819292, 8621661 and 3 more].
- AMD1 catalyses a step that precedes the step catalysed by GAMT; SRM [PMID 2069720, 2460457, 8343131, 10029540, 11583147].
- AOC1 catalyses a step that precedes the step catalysed by ALDH3A2 [PMID 2071588, 8920635, 9653080, 9884322, 9924972, 10344773 and 4 more]; AOC2, AOC3, DAO, GLS, GLUD2, NOS3; CPS1 [PMID 6249820, 7248316, 8144586]; GLUL [PMID 2051998, 3111885, 8144586, 8551033, 8920635, 9119395 and 10 more]; MAOA [PMID 8144586, 11812236]; MAOB [PMID 8144586, 8920635, 9653080, 10344773, 12072962, 15035803 and 1 more].
- AOC2 catalyses a step that precedes the step catalysed by ALDH3A2 [PMID 4156831, 8920635, 9653080, 9884322, 9924972, 15035803 and 3 more]; AOC3 [PMID 8920635, 9131641, 9653080, 11136547, 14715500, 15035803]; CPS1 [PMID 6249820, 7248316, 19588076]; DAO, GLS, GLUD2, NOS3, SAT2; GLUL [PMID 4156831, 8255365, 8551033, 8920635, 9359847, 9653080 and 8 more].
- AOC3 catalyses a step that precedes the step catalysed by ALDH3A2 [PMID 4156831, 8920635, 9653080, 9884322, 9924972, 12586697 and 4 more]; AOC2, DAO, GLS, GLUD2, MAOA, NOS3, SAT2; CPS1 [PMID 6249820, 7248316, 8920635, 19588076]; GLUL [PMID 2051998, 3111885, 4156831, 7040832, 8255365, 8551033 and 19 more]; MAOB [PMID 8920635, 9653080, 10344773, 12072962, 15035803].
- ARG1 catalyses a step that precedes the step catalysed by ACY1, AGMAT, ASL, AZIN2, CARNS1, NOS3; GATM [PMID 1008818, 8547310]; OAT [PMID 2241902, 2515788, 6819292]; ODC1 [PMID 1008818, 2241902, 2317811, 2318872, 2515788, 7649538 and 2 more]; OTC [PMID 893420, 2241902, 2515788, 3782067].
- ASL catalyses a step that precedes the step catalysed by ARG1 [PMID 1008818, 2241902, 2263616, 2515788, 3463959, 6784763 and 5 more]; ASS1, CARNS1; AZIN2 [PMID 2263616, 6784763, 9256435, 14738999]; GATM [PMID 3463959, 3800397, 6784763, 8547310, 11747432, 12408190]; NOS3 [PMID 2263616, 3463959, 6784763, 7515611, 7526779, 7545544 and 12 more].
- ASS1 catalyses a step that precedes the step catalysed by ASL [PMID 518841, 2263616, 6766737, 6784763, 9256435, 17496144 and 3 more]; CARNS1, NOS3, OTC.
- AZIN2 catalyses a step that precedes the step catalysed by AGMAT [PMID 11804860, 11914032, 14738999, 14752610, 15028567, 15465778]; ARG1, ASL, CARNS1, GATM, NOS3.
- CARNS1 catalyses a step that precedes the step catalysed by ASS1, GATM.
- CKMT2 catalyses a step that precedes the step catalysed by GAMT.
- CPS1 catalyses a step that precedes the step catalysed by OTC [PMID 893420, 3782067, 6249820, 6372096, 7248316, 10347186 and 3 more].
- DAO catalyses a step that precedes the step catalysed by AOC2, AOC3, GATM, GLS, GLUD2, MAOA, MAOB; CPS1 [PMID 6249820, 7248316, 16616139]; GLUL [PMID 8551033, 9359847, 16616139].
- GAMT catalyses a step that precedes the step catalysed by AMD1 [PMID 2001229, 2460457]; CKMT2 [PMID 2324105, 2914937, 8651275, 9152853, 9722522, 10674997 and 3 more]; GATM [PMID 2001229, 8547310].
- GATM catalyses a step that precedes the step catalysed by ACY1, AGMAT, AZIN2, CARNS1, DAO, LAP3; ARG1 [PMID 1008818, 8547310]; ASL [PMID 3463959, 8547310, 11747432, 12408190]; GAMT [PMID 2001229, 3800397, 8547310, 8651275]; NOS3 [PMID 7545544, 7558036, 8547310]; OAT [PMID 3800397, 6819292]; ODC1 [PMID 2317811, 2318872, 3800397, 8547310, 10623504]; OTC [PMID 893420, 3782067, 3800397].
- GLS catalyses a step that precedes the step catalysed by ACY1, ALDH4A1, AOC2, AOC3, DAO, MAOA, MAOB, NOS3; ALDH18A1 [PMID 3214421, 10037775, 10620514, 11015561]; CPS1 [PMID 3214421, 6249820, 10620514, 11015561]; GLUD2 [PMID 429360, 3214421, 10620514, 11015561, 11903050, 12054821]; GOT2 [PMID 3214421, 4052435, 10620514, 11015561, 26902786, 31422819]; NAGS [PMID 3214421, 7126172, 10620514, 10719215, 11015561, 12459178 and 1 more]; OAT [PMID 1737786, 3214421, 6819292, 9514741, 10620514, 11015561].
- GLUD2 catalyses a step that precedes the step catalysed by ACY1, AOC2, AOC3, DAO, GLS, GLUL, MAOA, MAOB, NOS3, P4HA1, P4HA2, P4HA3; ALDH18A1 [PMID 429360, 3368458, 8207021, 10037775, 11092761, 11903050 and 2 more]; ALDH4A1 [PMID 454616, 2088925, 3368458, 12324473, 15663181]; CPS1 [PMID 3368458, 10347186, 12324473, 12853138]; GOT2 [PMID 429360, 754189, 1973834, 3346220, 3368458, 4052435 and 8 more]; NAGS [PMID 429360, 3368458, 11903050, 12054821, 12324473, 12459178 and 1 more]; OAT [PMID 429360, 1737786, 3368458, 6819292, 9514741, 11903050 and 2 more].
- GLUL catalyses a step that precedes the step catalysed by GLUD2.
- GOT2 catalyses a step that precedes the step catalysed by ACY1, GLS, P4HA1, P4HA2, P4HA3; ALDH18A1 [PMID 754189, 1973834, 3346220, 6930651, 7460273, 9537447 and 6 more]; ALDH4A1 [PMID 454616, 754189, 1973834, 2088925, 3346220, 6930651 and 3 more]; GLUD2 [PMID 429360, 754189, 1973834, 3346220, 3368458, 4052435 and 8 more]; GLUL [PMID 8551033, 9359847, 17442055, 19895308, 21998747]; NAGS [PMID 754189, 1973834, 3346220, 6930651, 7126172, 8898873 and 9 more]; OAT [PMID 754189, 1737786, 1973834, 3346220, 6819292, 6930651 and 6 more].
- LAP3 catalyses a step that precedes the step catalysed by GATM [PMID 8547310, 12675513]; P4HA1, P4HA2, P4HA3, PRODH, PYCR3.
- MAOA catalyses a step that precedes the step catalysed by ALDH3A2 [PMID 3996536, 4156831, 8920635, 9653080, 9884322, 9924972 and 5 more]; AOC3 [PMID 8920635, 9131641, 9653080, 11136547, 11812236, 14715500 and 1 more]; CPS1 [PMID 3996536, 4156831, 6249820, 7248316, 11134050, 11812236]; DAO, GLS, GLUD2, NOS3, SAT2; GLUL [PMID 2764901, 3996536, 4156831, 6408492, 8255365, 8551033 and 13 more].
- MAOB catalyses a step that precedes the step catalysed by ALDH3A2 [PMID 3996536, 4156831, 8920635, 9653080, 9884322, 9924972 and 5 more]; AOC3 [PMID 8920635, 9131641, 9653080, 11136547, 14715500, 15035803 and 1 more]; CPS1 [PMID 3996536, 4156831, 6249820, 7248316, 11134050, 16402116]; DAO, GLS, GLUD2, NOS3, SAT2; GLUL [PMID 3996536, 4156831, 8255365, 8551033, 8920635, 9359847 and 9 more].
- NAGS catalyses a step that precedes the step catalysed by ACY1, ALDH18A1, GLS, GLUD2, GLUL, OAT, SAT2; ALDH4A1 [PMID 454616, 2088925, 12459178, 12594532, 15663181]; GOT2 [PMID 754189, 7126172, 8898873, 15189131].
- NOS3 catalyses a step that precedes the step catalysed by AOC2, AOC3, ARG1, ASL, AZIN2, CARNS1, CPS1, GATM, GLS, GLUD2, GLUL, MAOA, MAOB, OTC; ASS1 [PMID 518841, 6766737, 7515611, 7526779, 8782602, 9173876 and 10 more].
- OAT catalyses a step that precedes the step catalysed by ACY1, ARG1, GATM, GLS, GLUL, ODC1, P4HA1, P4HA2, P4HA3; ALDH18A1 [PMID 9514741, 10037775]; ALDH4A1 [PMID 454616, 2088925, 3944130, 6819292, 8621661, 9514741 and 2 more]; GLUD2 [PMID 429360, 1737786, 3368458, 6819292, 9514741, 11903050 and 2 more]; GOT2 [PMID 754189, 1737786, 1973834, 3346220, 6819292, 6930651 and 6 more]; NAGS [PMID 9514741, 12459178]; OTC [PMID 1737786, 6372096, 6819292, 9514741, 11237854, 12538786].
- ODC1 catalyses a step that precedes the step catalysed by ACY1, AGMAT, ARG1, GATM, OAT, OTC; AOC1 [PMID 2317811, 9119395]; SAT2 [PMID 2317811, 2318872, 10623504, 12803540]; SRM [PMID 2069720, 2317811, 2318872, 2730590, 8343131, 10623504].
- OTC catalyses a step that precedes the step catalysed by ACY1, ARG1, GATM, NOS3, OAT, ODC1; ASS1 [PMID 518841, 893420, 3782067, 6766737].
- Each of P4HA1, P4HA2, P4HA3 catalyses a step that precedes the step catalysed by GLUD2, GOT2, OAT, PRODH, PRODH2, PYCR3.
- PRODH catalyses a step that precedes the step catalysed by ALDH4A1 [PMID 8621661, 9700195, 10192398]; GOT2, P4HA1, P4HA2, P4HA3; PYCR3 [PMID 11280728, 22333530].
- PRODH2 catalyses a step that precedes the step catalysed by ALDH4A1, P4HA1, P4HA2, P4HA3, PYCR3.
- PYCR3 catalyses a step that precedes the step catalysed by ALDH4A1, P4HA1, P4HA2, P4HA3, PRODH2; PRODH [PMID 11280728, 22333530].
- SAT2 catalyses a step that precedes the step catalysed by ACY1, AGMAT, AOC1, NAGS, ODC1, SRM; AOC2, AOC3, MAOA, MAOB [PMID 4156831, 12803540].
- SRM catalyses a step that precedes the step catalysed by AGMAT, AMD1, AOC1, ODC1; SAT2 [PMID 2730590].
- Each of 4-Acetamidobutanoate, 4-aminobutanal is consumed under control of ALDH3A2.
- S-Adenosyl-L-methionine is consumed under control of AMD1, GAMT.
- N-Acetyl-L-glutamate is consumed under control of NAGS.
- Hydroxyproline is consumed under control of P4HA1, P4HA2, P4HA3, PRODH2, PYCR3.
- (S)-1-Pyrroline-5-carboxylic acid is consumed under control of ALDH4A1, PRODH, PYCR3.
- Each of C05946, D-4-hydroxy-2-oxoglutarate(2-) is consumed under control of GOT2.
- L-1-Pyrroline-3-hydroxy-5-carboxylic acid is consumed under control of ALDH4A1, PRODH2, PYCR3.
- L-erythro-4-Hydroxy-glutamic acid is consumed under control of ALDH4A1, GOT2.
- Each of coenzyme A, acetyl-CoA is consumed under control of NAGS, SAT2.
- acetic acid is consumed under control of ACY1.
- glycine is consumed under control of GATM [PMID 8547310].
- S-adenosylmethioninamine is consumed under control of AMD1, SRM.
- (N(omega)-L-arginino)succinic acid is consumed under control of ASL, ASS1.
- 4-guanidinobutanoic acid is consumed under control of GATM.
- L-ornithine is consumed under control of ACY1, ARG1, GATM, OAT, ODC1, OTC.
- succinic acid is consumed under control of P4HA1, P4HA2, P4HA3.
- Each of L-histidine, L-homocarnosine is consumed under control of CARNS1.
- L-glutamic acid is consumed under control of ALDH18A1, ALDH4A1, GLS, GLUD2, GLUL, GOT2, NAGS, OAT.
- adenosine 5'-monophosphate is consumed under control of ASS1, CARNS1.
- ammonia is consumed under control of AOC2, AOC3, CPS1, GLS, GLUD2, MAOA, MAOB; GLUL [PMID 19073408, 19088795, 20064933].
- urea is consumed under control of AGMAT, ARG1.
- cis-4-hydroxy-D-proline is consumed under control of DAO.
- FAD is consumed under control of PRODH2 [PMID 10192398].
- hydrogen peroxide is consumed under control of AOC2, AOC3, MAOA, MAOB.
- D-proline is consumed under control of DAO [PMID 16141519].
- guanidinoacetic acid is consumed under control of GAMT [PMID 2001229, 8651275]; GATM [PMID 8547310].
- L-citrulline is consumed under control of ASS1, NOS3, OTC.
- L-arginine is consumed under control of ARG1, ASL, AZIN2, GATM; NOS3 [PMID 10376602, 10376603, 10908731, 11029009, 11029403, 11044445 and 13 more].
- Each of nitric oxide, N(omega)-hydroxy-L-arginine is consumed under control of NOS3.
- Each of 1,4-benzoquinone, hydroquinone is consumed under control of PRODH, PYCR3.
- carbon dioxide is consumed under control of CPS1.
- N(2)-acetyl-L-ornithine is consumed under control of ACY1 [PMID 2006156].
- Each of spermidine, 5'-S-methyl-5'-thioadenosine is consumed under control of SRM.
- S-adenosyl-L-homocysteine is consumed under control of GAMT [PMID 2001229].
- gamma-aminobutyric acid is consumed under control of CARNS1, GATM.
- creatine is consumed under control of CKMT2 [PMID 1917943, 2914937]; GAMT [PMID 2001229].
- L-aspartic acid is consumed under control of ASS1.
- putrescine is consumed under control of AGMAT, ODC1, SAT2, SRM; AOC1 [PMID 1644166, 8144586, 12072962].
- L-proline is consumed under control of P4HA1, P4HA2 [PMID 2543975, 3034602, 12714038]; P4HA3, PYCR3; PRODH [PMID 10192398].
- L-glutamic 5-semialdehyde is consumed under control of ALDH4A1; OAT [PMID 9514741].
- N-phosphocreatine is consumed under control of CKMT2.
- agmatine is consumed under control of AGMAT, AZIN2.
- carbamoyl phosphate is consumed under control of OTC.
- N-acetylputrescine is consumed under control of AOC2, AOC3, MAOA, MAOB, SAT2.
- L-gamma-glutamyl phosphate is consumed under control of ALDH18A1.
- fumaric acid is consumed under control of ASL.
- L-glutamine is consumed under control of GLS.
- L-4-hydroxyglutamic semialdehyde is consumed under control of ALDH4A1 [PMID 15849464]; PRODH.
- 2-oxoglutaric acid is consumed under control of GLUD2, GOT2, OAT, P4HA1, P4HA2, P4HA3.
- 4-acetamidobutanal is consumed under control of ALDH3A2, AOC2, AOC3, MAOA, MAOB.
- 4-Acetamidobutanoate is used to produce 4-acetamidobutanal.
- S-Adenosyl-L-methionine is used to produce S-adenosyl-L-homocysteine, S-adenosylmethioninamine, creatine.
- N-Acetyl-L-glutamate is used to produce L-glutamic acid, acetyl-CoA.
- Hydroxyproline is used to produce 2-oxoglutaric acid, L-1-Pyrroline-3-hydroxy-5-carboxylic acid, L-proline.
- (S)-1-Pyrroline-5-carboxylic acid is used to produce 1,4-benzoquinone, L-glutamic acid, L-proline.
- Each of C05946, D-4-hydroxy-2-oxoglutarate(2-) is used to produce 2-oxoglutaric acid, L-erythro-4-Hydroxy-glutamic acid.
- L-1-Pyrroline-3-hydroxy-5-carboxylic acid is used to produce FAD, Hydroxyproline, L-erythro-4-Hydroxy-glutamic acid.
- L-erythro-4-Hydroxy-glutamic acid is used to produce C05946, D-4-hydroxy-2-oxoglutarate(2-), L-1-Pyrroline-3-hydroxy-5-carboxylic acid, L-glutamic acid.
- coenzyme A is used to produce L-glutamic acid, acetyl-CoA, putrescine.
- acetyl-CoA is used to produce N-Acetyl-L-glutamate, N-acetylputrescine, coenzyme A.
- acetic acid is used to produce N(2)-acetyl-L-ornithine.
- glycine is used to produce L-ornithine; guanidinoacetic acid [PMID 8547310].
- S-adenosylmethioninamine is used to produce 5'-S-methyl-5'-thioadenosine, S-Adenosyl-L-methionine, spermidine.
- (N(omega)-L-arginino)succinic acid is used to produce ATP, L-arginine, L-aspartic acid, L-citrulline, fumaric acid.
- 4-guanidinobutanoic acid is used to produce L-arginine, gamma-aminobutyric acid.
- L-ornithine is used to produce L-arginine, L-citrulline, L-glutamic 5-semialdehyde, L-glutamic acid, N(2)-acetyl-L-ornithine, gamma-aminobutyric acid, glycine, putrescine.
- succinic acid is used to produce 2-oxoglutaric acid, L-proline.
- L-histidine is used to produce adenosine 5'-monophosphate [PMID 448355, 487087, 911815, 1874447, 1998498, 2176490 and 25 more]; L-homocarnosine [PMID 448355, 487087].
- L-glutamic acid is used to produce (S)-1-Pyrroline-5-carboxylic acid, 2-oxoglutaric acid, L-erythro-4-Hydroxy-glutamic acid, L-gamma-glutamyl phosphate, L-glutamic 5-semialdehyde, L-glutamine, L-ornithine, N-Acetyl-L-glutamate, ammonia, coenzyme A.
- adenosine 5'-monophosphate is used to produce ATP, L-aspartic acid, L-citrulline, L-histidine, gamma-aminobutyric acid.
- ammonia is used to produce L-glutamic acid, L-glutamine, N-acetylputrescine, carbamoyl phosphate.
- urea is used to produce L-arginine, agmatine.
- cis-4-hydroxy-D-proline is used to produce 4-hydroxy-1-pyrroline-2-carboxylic acid, hydrogen peroxide.
- FAD is used to produce L-1-Pyrroline-3-hydroxy-5-carboxylic acid.
- hydrogen peroxide is used to produce N-acetylputrescine.
- D-proline is used to produce hydrogen peroxide [PMID 16141519]; 1-pyrroline-2-carboxylic acid.
- guanidinoacetic acid is used to produce glycine [PMID 8547310]; L-arginine; S-adenosyl-L-homocysteine, creatine [PMID 2001229].
- L-citrulline is used to produce (N(omega)-L-arginino)succinic acid, L-arginine, L-ornithine, adenosine 5'-monophosphate, carbamoyl phosphate.
- L-arginine is used to produce (N(omega)-L-arginino)succinic acid, 4-guanidinobutanoic acid, L-ornithine, N(omega)-hydroxy-L-arginine, agmatine, guanidinoacetic acid, urea; L-citrulline, nitric oxide [PMID 10376602, 10376603, 10908731, 11029009, 11029403, 11044445 and 13 more].
- nitric oxide is used to produce L-arginine.
- 1,4-benzoquinone is used to produce (S)-1-Pyrroline-5-carboxylic acid, hydroquinone.
- carbon dioxide is used to produce carbamoyl phosphate.
- N(2)-acetyl-L-ornithine is used to produce L-ornithine, acetic acid.
- spermidine is used to produce S-adenosylmethioninamine; putrescine [PMID 8584670, 12398765, 18480266].
- S-adenosyl-L-homocysteine is used to produce S-Adenosyl-L-methionine; guanidinoacetic acid [PMID 2001229].
- gamma-aminobutyric acid is used to produce 4-guanidinobutanoic acid, L-homocarnosine, L-ornithine, adenosine 5'-monophosphate.
- creatine is used to produce N-phosphocreatine, S-Adenosyl-L-methionine; guanidinoacetic acid [PMID 2001229].
- L-aspartic acid is used to produce (N(omega)-L-arginino)succinic acid, adenosine 5'-monophosphate.
- putrescine is used to produce 4-aminobutanal, 5'-S-methyl-5'-thioadenosine, L-ornithine, N-acetylputrescine, agmatine, ammonia, coenzyme A, hydrogen peroxide, spermidine.
- L-proline is used to produce (S)-1-Pyrroline-5-carboxylic acid, Hydroxyproline, hydroquinone, succinic acid.
- L-glutamic 5-semialdehyde is used to produce 2-oxoglutaric acid, L-glutamic acid, L-ornithine.
- N-phosphocreatine is used to produce ATP, creatine.
- agmatine is used to produce L-arginine, putrescine, urea.
- 5'-S-methyl-5'-thioadenosine is used to produce S-adenosylmethioninamine, putrescine.
- hydroquinone is used to produce 1,4-benzoquinone, L-proline.
- carbamoyl phosphate is used to produce L-citrulline.
- N-acetylputrescine is used to produce 4-acetamidobutanal, acetyl-CoA, ammonia, hydrogen peroxide, putrescine.
- 4-aminobutanal is used to produce gamma-aminobutyric acid.
- L-gamma-glutamyl phosphate is used to produce ATP, L-glutamic acid.
- fumaric acid is used to produce (N(omega)-L-arginino)succinic acid.
- L-glutamine is used to produce L-glutamic acid, ammonia.
- L-4-hydroxyglutamic semialdehyde is used to produce L-erythro-4-Hydroxy-glutamic acid.
- N(omega)-hydroxy-L-arginine is used to produce L-citrulline, nitric oxide.
- 2-oxoglutaric acid is used to produce C05946, D-4-hydroxy-2-oxoglutarate(2-), Hydroxyproline, L-glutamic 5-semialdehyde, L-glutamic acid, succinic acid.
- 4-acetamidobutanal is used to produce 4-Acetamidobutanoate, N-acetylputrescine.
- L-homocarnosine is used to produce ATP, gamma-aminobutyric acid; L-histidine [PMID 2334521, 4026801].
- ACY1 controls production of acetic acid [PMID 12933810]; L-ornithine, N(2)-acetyl-L-ornithine.
- AGMAT controls production of urea [PMID 11804860, 11914032, 15028567, 15465778]; agmatine, putrescine.
- ALDH18A1 controls production of L-gamma-glutamyl phosphate, L-glutamic acid.
- ALDH3A2 controls production of 4-Acetamidobutanoate, 4-acetamidobutanal, gamma-aminobutyric acid.
- ALDH4A1 controls production of (S)-1-Pyrroline-5-carboxylic acid, L-1-Pyrroline-3-hydroxy-5-carboxylic acid, L-erythro-4-Hydroxy-glutamic acid, L-glutamic 5-semialdehyde, L-glutamic acid.
- AMD1 controls production of S-Adenosyl-L-methionine, S-adenosylmethioninamine.
- AOC1 controls production of ammonia [PMID 19764817]; hydrogen peroxide [PMID 2051998, 3111885, 7040832, 8144586, 8920635, 9119395 and 11 more]; 4-aminobutanal.
- AOC2 controls production of ammonia [PMID 17400359, 19588076]; hydrogen peroxide [PMID 4156831, 8255365, 8920635, 9653080, 9924972, 10389141 and 7 more]; N-acetylputrescine; 4-acetamidobutanal [PMID 4156831].
- AOC3 controls production of ammonia [PMID 9653080, 16081681, 17400359, 19588076]; hydrogen peroxide [PMID 2051998, 3111885, 4156831, 7040832, 8255365, 8920635 and 19 more]; N-acetylputrescine; 4-acetamidobutanal [PMID 4156831].
- ARG1 controls production of L-arginine, L-ornithine; urea [PMID 1008818, 2241902, 2515788, 7649538, 16141327].
- ASL controls production of (N(omega)-L-arginino)succinic acid, L-arginine, fumaric acid.
- ASS1 controls production of (N(omega)-L-arginino)succinic acid, L-aspartic acid, L-citrulline, adenosine 5'-monophosphate.
- AZIN2 controls production of L-arginine, agmatine.
- CARNS1 controls production of L-histidine, L-homocarnosine, adenosine 5'-monophosphate, gamma-aminobutyric acid.
- CKMT2 controls production of creatine [PMID 1917943, 2914937]; N-phosphocreatine.
- CPS1 controls production of carbamoyl phosphate.
- DAO controls production of hydrogen peroxide [PMID 8103425, 9153402, 16141519, 16616139, 17088322]; 1-pyrroline-2-carboxylic acid, 4-hydroxy-1-pyrroline-2-carboxylic acid.
- GAMT controls production of S-Adenosyl-L-methionine; S-adenosyl-L-homocysteine, creatine, guanidinoacetic acid [PMID 2001229].
- GATM controls production of glycine [PMID 8547310]; 4-guanidinobutanoic acid, L-arginine, L-ornithine, gamma-aminobutyric acid; guanidinoacetic acid [PMID 8547310, 9148748, 9218780, 11555793].
- GLS controls production of L-glutamic acid, L-glutamine; ammonia [PMID 10719215].
- GLUD2 controls production of 2-oxoglutaric acid, L-glutamic acid, ammonia.
- GLUL controls production of L-glutamine.
- GOT2 controls production of 2-oxoglutaric acid, C05946, D-4-hydroxy-2-oxoglutarate(2-), L-erythro-4-Hydroxy-glutamic acid, L-glutamic acid.
- LAP3 controls production of L-proline.
- MAOA controls production of ammonia [PMID 4398930, 6408492, 8211186, 8515683]; hydrogen peroxide [PMID 2764901, 3996536, 4156831, 4398930, 6408492, 8211186 and 12 more]; N-acetylputrescine; 4-acetamidobutanal [PMID 4156831].
- MAOB controls production of ammonia [PMID 4016087, 6788990]; hydrogen peroxide [PMID 3996536, 4016087, 4156831, 6788990, 8255365, 8920635 and 9 more]; N-acetylputrescine; 4-acetamidobutanal [PMID 4156831].
- NAGS controls production of L-glutamic acid, N-Acetyl-L-glutamate, acetyl-CoA, coenzyme A.
- NOS3 controls production of L-citrulline [PMID 7545544, 7558036, 10376602, 10376603, 10908731, 11029009 and 15 more]; L-arginine, N(omega)-hydroxy-L-arginine; nitric oxide [PMID 7515611, 7526779, 7545544, 7558036, 8782602, 9173876 and 42 more].
- OAT controls production of 2-oxoglutaric acid, L-glutamic acid, L-ornithine; L-glutamic 5-semialdehyde [PMID 9514741].
- ODC1 controls production of L-ornithine, putrescine.
- OTC controls production of L-ornithine, carbamoyl phosphate; L-citrulline [PMID 6372096, 12538786].
- Each of P4HA1, P4HA2, P4HA3 controls production of 2-oxoglutaric acid, Hydroxyproline, L-proline, succinic acid.
- PRODH controls production of (S)-1-Pyrroline-5-carboxylic acid, 1,4-benzoquinone, L-erythro-4-Hydroxy-glutamic acid, L-proline, hydroquinone.
- PRODH2 controls production of FAD, Hydroxyproline, L-1-Pyrroline-3-hydroxy-5-carboxylic acid.
- PYCR3 controls production of (S)-1-Pyrroline-5-carboxylic acid, 1,4-benzoquinone, Hydroxyproline, L-1-Pyrroline-3-hydroxy-5-carboxylic acid, L-proline, hydroquinone.
- SAT2 controls production of N-acetylputrescine, acetyl-CoA, coenzyme A, putrescine.
- SRM controls production of S-adenosylmethioninamine, putrescine, spermidine; 5'-S-methyl-5'-thioadenosine [PMID 2069720, 2730590, 8343131].
- S-Adenosyl-L-methionine reacts with guanidinoacetic acid.
- N-Acetyl-L-glutamate reacts with coenzyme A.
- Hydroxyproline reacts with FAD, carbon dioxide, succinic acid.
- (S)-1-Pyrroline-5-carboxylic acid reacts with hydroquinone.
- Each of C05946, D-4-hydroxy-2-oxoglutarate(2-) reacts with L-glutamic acid.
- Each of L-erythro-4-Hydroxy-glutamic acid, L-proline reacts with 2-oxoglutaric acid.
- coenzyme A reacts with N-acetylputrescine.
- acetyl-CoA reacts with L-glutamic acid, putrescine.
- Each of acetic acid, 4-guanidinobutanoic acid reacts with L-ornithine.
- glycine reacts with L-arginine.
- S-adenosylmethioninamine reacts with carbon dioxide, putrescine.
- (N(omega)-L-arginino)succinic acid reacts with adenosine 5'-monophosphate, diphosphoric acid.
- L-ornithine reacts with 2-oxoglutaric acid, carbamoyl phosphate, guanidinoacetic acid, urea.
- succinic acid reacts with carbon dioxide.
- L-histidine reacts with gamma-aminobutyric acid.
- L-glutamic acid reacts with L-glutamic 5-semialdehyde, ammonia.
- adenosine 5'-monophosphate reacts with L-homocarnosine, diphosphoric acid.
- ammonia reacts with 2-oxoglutaric acid, 4-acetamidobutanal, carbon dioxide, hydrogen peroxide.
- urea reacts with putrescine.
- hydrogen peroxide reacts with 4-acetamidobutanal.
- L-citrulline reacts with nitric oxide [PMID 7515853, 11125020]; L-aspartic acid, phosphoric acid.
- L-arginine reacts with fumaric acid, gamma-aminobutyric acid.
- 1,4-benzoquinone reacts with L-proline.
- carbon dioxide reacts with agmatine, putrescine.
- spermidine reacts with 5'-S-methyl-5'-thioadenosine.
- S-adenosyl-L-homocysteine reacts with creatine [PMID 2001229].
- ADP reacts with L-gamma-glutamyl phosphate, N-phosphocreatine.
- diphosphoric acid reacts with L-homocarnosine.

Genes (39): ACY1, AGMAT, ALDH18A1, ALDH3A2, ALDH4A1, AMD1, AOC1, AOC2, AOC3, ARG1, ASL, ASS1, AZIN2, CARNS1, CKMT2, CPS1, DAO, GAMT, GATM, GLS, GLUD2, GLUL, GOT2, LAP3, MAOA, MAOB, NAGS, NOS3, OAT, ODC1, OTC, P4HA1, P4HA2, P4HA3, PRODH, PRODH2, PYCR3, SAT2, SRM
Small molecules (63): (N(omega)-L-arginino)succinic acid; (S)-1-Pyrroline-5-carboxylic acid; 1,4-benzoquinone; 1-pyrroline-2-carboxylic acid; 2-oxoglutaric acid; 4-Acetamidobutanoate; 4-acetamidobutanal; 4-aminobutanal; 4-guanidinobutanoic acid; 4-hydroxy-1-pyrroline-2-carboxylic acid; 5'-S-methyl-5'-thioadenosine; ADP; ATP; C05946; D-4-hydroxy-2-oxoglutarate(2-); D-proline; FAD; Hydroxyproline; L-1-Pyrroline-3-hydroxy-5-carboxylic acid; L-4-hydroxyglutamic semialdehyde; L-arginine; L-aspartic acid; L-citrulline; L-erythro-4-Hydroxy-glutamic acid; L-gamma-glutamyl phosphate; L-glutamic 5-semialdehyde; L-glutamic acid; L-glutamine; L-histidine; L-homocarnosine; L-ornithine; L-proline; N(2)-acetyl-L-ornithine; N(omega)-hydroxy-L-arginine; N-Acetyl-L-glutamate; N-acetylputrescine; N-phosphocreatine; S-Adenosyl-L-methionine; S-adenosyl-L-homocysteine; S-adenosylmethioninamine; acetic acid; acetyl-CoA; adenosine 5'-monophosphate; agmatine; ammonia; carbamoyl phosphate; carbon dioxide; cis-4-hydroxy-D-proline; coenzyme A; creatine; diphosphoric acid; fumaric acid; gamma-aminobutyric acid; glycine; guanidinoacetic acid; hydrogen peroxide; hydroquinone; nitric oxide; phosphoric acid; putrescine; spermidine; succinic acid; urea

Pathway: Arginine and proline metabolism
Linked maps: Alanine, aspartate and glutamate metabolism; Aminoacyl-tRNA biosynthesis; Citrate cycle (TCA cycle); D-Arginine and D-ornithine metabolism; Glutathione metabolism; Nitrogen metabolism; Pyrimidine metabolism; Tropane, piperidine and pyridine alkaloid biosynthesis; beta-Alanine metabolism